Possible Homo sapiens genes, matched automatically to the figure's text: SRC, IRS1, PDK1

Caption: Proposed mechanism of dasatinib. Dasatinib has been demonstrated to increase glucose uptake in skeletal muscle, in part, through an PI3K/AKT-mediated pathway, which results in the translocated of GLUT4. The solid arrows represent the steps in the signalling pathway, which were not investigated in the study. The broken arrows represent processes that are suggested to be affected by SMTKI to enhance glucose uptake in this study
Paper: Small-Molecule Tyrosine Kinase Inhibitors Modulate Glucose Handling in C2C12 Cell Line In Vitro: A Mechanistic Study. Takudzwa Mugiya, et al. Pharmaceuticals (Basel). 2025 Oct;18(10). PMC12566657, F8
Pathway figure: Dasatinib increases skeletal muscle glucose uptake via PI3K/AKT-mediated GLUT4 translocation
